MNXR185604: 3,8-divinyl protochlorophyllide a 8-vinyl-reductase (NADPH)

Reaction: chlorophyllide a + NADP(+) = NADPH
Not balanced or not checked.
EC numbers: 1.3.1.75 (3,8-divinyl protochlorophyllide a 8-vinyl-reductase (NADPH))

The same reaction in each source database:
- ModelSEED rxn44224: NADP + Chlorophyllide = NADPH + H+
